Organism: Bos taurus
Type: enzyme
General function: Amino acid transport and metabolism
Specific function: Does not catalyze the synthesis of 1-aminocyclopropane-1-carboxylate but is capable of catalyzing the deamination of L-vinylglycine.

Associated metabolites
Pyridoxal 5'-phosphate

Protein: 1-aminocyclopropane-1-carboxylate synthase-like protein 1 (gene ACCS, UniProt Q5E9H2, BMDBP01369)